LPS lipid A biosynthesis in Mycobacterium leprae (strain TN)

Class: Bacterial outer membrane biogenesis

Member: Bifunctional protein GlmU, gene glmU (ML0249), UniProt Q9CD44, EC 2.7.7.23, 2.3.1.157
  alpha-D-glucosamine 1-phosphate + acetyl-CoA = N-acetyl-alpha-D-glucosamine 1-phosphate + CoA + H(+) [RHEA:13725]
  N-acetyl-alpha-D-glucosamine 1-phosphate + UTP + H(+) = UDP-N-acetyl-alpha-D-glucosamine + diphosphate [RHEA:13509]
  Cofactors: Mg(2+)
  Location: Cytoplasm
  Function: Catalyzes the last two sequential reactions in the de novo biosynthetic pathway for UDP-N-acetylglucosamine (UDP-GlcNAc). The C-terminal domain catalyzes the transfer of acetyl group from acetyl coenzyme A to glucosamine-1-phosphate (GlcN-1-P) to produce N-acetylglucosamine-1-phosphate (GlcNAc-1-P), which is converted into UDP-GlcNAc by the transfer of uridine 5-monophosphate (from uridine 5-triphosphate), a reaction catalyzed by the N-terminal domain.
  Evidence for the pathway: by sequence model
